Ortholog: cholera enterotoxin subunit B
KEGG ortholog K10929
Symbol: ctxB

Pathways:
- Vibrio cholerae infection (map05110)
- Biofilm formation - Vibrio cholerae (map05111)

Modules:
- ETEC pathogenicity signature, heat-labile and heat-stable enterotoxins (M00576)
- Vibrio cholerae pathogenicity signature, cholera toxins (M00850)

Functional classification:
- KEGG Orthology (KO) > Brite Hierarchies > Protein families: signaling and cellular processes > Bacterial toxins
- Bacterial toxins > Type III toxins: Intracellular toxins > ADP-ribosyltransferase > Cholera toxin/Heat-labile enterotoxin

References:
- Van Heyningen WE et al. The nature and action of cholera toxin. Ciba Found Symp 73-88 (1976) PMID:791600
- Syed KA et al. The Vibrio cholerae flagellar regulatory hierarchy controls expression of virulence factors. J Bacteriol 191:6555-70 (2009) doi:10.1128/JB.00949-09
